4-O-demethylgrayanate (cpd46662) in ModelSEED biochemistry

formula C22H23O7, charge -1, mass 399.419; SMILES CCCCCCCc1c2c(cc(O)c1C(=O)[O-])OC(=O)c1c(C)cc(O)cc1O2; InChIKey PYMWRQJETQMHMR-UHFFFAOYSA-M

Synonyms: 4-O-demethylgrayanic acid

MetaCyc CPD-25036

Formed in:
- O2 + Reduced flavin + 4-O-demethylsphaerophorin <=> 2 H2O + H+ + Flavin + 4-O-demethylgrayanate (rxn60452)
Consumed in:
- S-Adenosyl-L-methionine + 4-O-demethylgrayanate <=> S-Adenosyl-homocysteine + H+ + grayanate (rxn57881)